Reaction catalysed:
- 3-dehydro-alpha-D-glucosyl beta-D-fructofuranoside + H2O = 3-dehydro-D-glucose + D-fructose
Rhea reactions: 3-dehydro-alpha-D-glucosyl beta-D-fructofuranoside + H2O = 3-dehydro-D-glucose + D-fructose (RHEA:78715); 3-dehydro-alpha,alpha-trehalose + H2O = 3-dehydro-D-glucose + D-glucose (RHEA:78719); 3'-dehydromaltose + H2O = 3-dehydro-D-glucose + D-glucose (RHEA:78723)

Swiss-Prot proteins (1 in 1 organisms):
- Bacteroides thetaiotaomicron (strain ATCC 29148 / DSM 2079 / JCM 5827 / CCUG 10774 / NCTC 10582 / VPI-5482 / E50): BT_2157 (Q8A5T1)

This is EC 3.2.1.218, alpha-3'-ketoglucosidase.
Other names: 3'-keto-alpha-D-gluco-disaccharide hydrolase; 3-keto-glucoside hydrolase
Class: Hydrolases (EC 3.-.-.-) > Glycosylases (EC 3.2.-.-) > Glycosidases, i.e. enzymes hydrolyzing O- and S-glycosyl compounds (EC 3.2.1.-)
Comments:
- The enzyme, originally characterized from the bacterium Agrobacterium tumefaciens, is specific for disaccharides that contain a 3-dehydro-alpha-D-glucose at the non-reducing end such as 3'-dehydrosucrose and 3'-dehydro-alpha,alpha-trehalose.
- It has no activity with disaccharides in which the glucose is in beta conformation, and greatly reduced activity with disaccharides with an unmodified 3' position.
